Sox5: innate immunity interactions
Curated in InnateDB. Organism: Mus musculus.

- Sox5 physically associates with Catsper1 promoter (physical association; Catsper1 DNA). chromatin immunoprecipitation assay, testis, PMID 25101494